Dichlorvos
Schistosoma mansoni, Comparative Toxicogenomics Database, MeSH D004006

Dichlorvos results in decreased activity of protein:
- ACHE (PMID 15811534)
